Enzyme: 23S rRNA (guanine2535-N1)-methyltransferase
EC 2.1.1.209
Class: Transferases > Transferring one-carbon groups > Methyltransferases
Systematic name: S-adenosyl-L-methionine:23S rRNA (guanine2535-N1)-methyltransferase
Also called: AviRa

Reaction:
  S-adenosyl-L-methionine + guanine2535 in 23S rRNA = S-adenosyl-L-homocysteine + N1-methylguanine2535 in 23S rRNA

Substrates:
  S-adenosyl-L-methionine; guanine2535 in 23S rRNA

Products:
  S-adenosyl-L-homocysteine; N1-methylguanine2535 in 23S rRNA

Comment:
  Streptomyces viridochromogenes produces the antibiotic avilamycin A which binds to the 50S ribosomal subunit to inhibit protein synthesis. To protect itself from the antibiotic, Streptomyces viridochromogenes utilizes two methyltransferases, 23S rRNA (guanine2535-N1)-methyltransferase and EC 2.1.1.208 [23S rRNA (uridine2479-2-O)-methyltransferase], whose actions confer avilamycin resistance to the RNA.

Orthologs:
  23S rRNA (guanine2535-N1)-methyltransferase (aviRa, K21515)

History:
  EC 2.1.1.209 created 2011

References:
  Treede I et al. The avilamycin resistance determinants AviRa and AviRb methylate 23S rRNA at the  guanosine 2535 base and the uridine 2479 ribose. Mol Microbiol 49:309-18 (2003) PMID:12828631
  Weitnauer G et al. An ATP-binding cassette transporter and two rRNA methyltransferases are involved in resistance to avilamycin in the producer organism Streptomyces viridochromogenes Tu57. Antimicrob Agents Chemother 45:690-5 (2001) PMID:11181344
  Mosbacher TG et al. Crystal structure of the avilamycin resistance-conferring methyltransferase AviRa from Streptomyces viridochromogenes. J Mol Biol 329:147-57 (2003) PMID:12742024
